WASF3 (Homo sapiens): relations recorded in Comparative Toxicogenomics Database
Gene-to-gene relations here were derived automatically, often by joining two papers through a shared chemical. They need not mean that one gene acts on the other.

WASF3 has its expression controlled by INS [PMID 28628672]; NOG [PMID 27188386].
WASF3 is affected by 17beta-estradiol [PMID 26879975, 31614463]; 2-methylcholine [PMID 21179406]; 3-isobutyl-1-methyl-7H-xanthine [PMID 28628672]; BKM120 [PMID 36139627]; CGP 52608 [PMID 28238834]; FR900359 [PMID 37730182]; N(alpha)-methyl-L-tryptophan [PMID 31054353]; aflatoxin B1 [PMID 27153756]; all-trans-retinoic acid [PMID 21934132]; aristolochic acid A [PMID 33212167]; benzene [PMID 19162166]; benzo[a]pyrene [PMID 26238291, 27901495]; bis(2-ethylhexyl) phthalate [PMID 31163220]; bisphenol A [PMID 28628672]; butanal [PMID 26079696]; cadmium atom [PMID 35301059]; cisplatin [PMID 27392435]; cyclosporin A [PMID 25562108]; dexamethasone [PMID 25047013, 28628672]; dorsomorphin [PMID 27188386]; doxorubicin [PMID 29803840]; indometacin [PMID 28628672]; ketoconazole [PMID 36621641]; lead(0) [PMID 28903495]; mercury dibromide [PMID 26272509, 27188386].
WASF3 is affected by methylmercury chloride [PMID 28001369]; nickel atom [PMID 25583101]; phenylmercury acetate [PMID 26272509, 27188386]; silicon dioxide [PMID 25351596, 25895662]; sodium arsenite [PMID 34032870]; sotorasib [PMID 36139627]; sunitinib [PMID 31533062]; temozolomide [PMID 31758290]; trametinib [PMID 36139627]; trichostatin A [PMID 24935251, 26272509, 27188386]; valproic acid [PMID 23179753, 24935251, 26272509, 27188386, 29154799].
WASF3 is in a complex with RORA.